SLC9A1 (Homo sapiens): relations recorded in PathBank
The pairs below are inferred automatically from reactions and complexes. Any citations are for those, not for the pair itself.

SLC9A1 catalyses a step that follows the step catalysed by SLC28A1; SLC28A2 [PMID 2536298, 2581505, 7631746, 7759094, 8199403, 8595899 and 4 more]; SLC28A3 [PMID 2536298, 2581505, 7631746, 7759094, 8199403, 8595899 and 4 more]; SLC29A1.
SLC9A1 catalyses a step that precedes the step catalysed by SLC28A1.